FruR regulon
Photobacterium profundum SS9, RegPrecise 3

Biological process: Fructose utilization
Effector: Fructose-1-phosphate; Fructose-1,6-diphosphate
Regulator family: LacI
Regulator locus tag: PBPRA1572
Regulog: FruR - Vibrionales
Regulator type: Transcription factor
Regulation mode: repressor
Size: 4 genes in 2 operons
Method: comparative genomics reconstruction; positions are relative to the first gene's start codon

Regulated operons:
Operon fruR
  Sites: GCTGAATCGTTTCAGC at -205 (score 5.6); GCTGAAACCTTTCAGC at -138 (score 5); ACTGAATCGTTTCAGC at -116 (score 5.2)
  fruR (PBPRA1572): Fructose operon transcriptional regulator FruR, LacI family
Operon fruB-fruK-fruA
  Sites: GCTGAAACGATTCAGT at -240 (score 5.5); GCTGAAAGGTTTCAGC at -218 (score 5.2); GCTGAAACGATTCAGC at -151 (score 5.5)
  fruB (PBPRA1573): Fructose-specific phosphocarrier protein HPr (EC 2.7.1.69) / PTS system, fructose-specific IIA component (EC 2.7.1.69)
  fruK (PBPRA1574): 1-phosphofructokinase (EC 2.7.1.56)
  fruA (PBPRA1575): PTS system, fructose-specific IIB component (EC 2.7.1.69) / PTS system, fructose-specific IIC component (EC 2.7.1.69)
